# KEGG_METHANE_METABOLISM

Organism: Arabidopsis thaliana
Source: PlantGSEA

Methane metabolism

NA

Genes (82):
Prx37, AT5G66390, AT2G38380, AT2G18150, AT5G58400, AT3G17070, AT1G68850, PRX52, PRXCB, AT1G14550, AT4G16270, AT1G49570, AT4G30170, PRXCA, AT2G43480, AT2G37130, AT1G34510, AT5G06730, FDH, SFGH, AT1G22430, RHS19, SHM1, RCI3, AT4G11290,
SHM7, SHM3, AT4G33420, AT4G08780, AT4G26010, AT4G17690, AT5G64120, AT5G42250, AT2G22420, AT2G39040, AT1G22440, AT5G15180, AT5G19880, AT2G34060, AT1G71695, AT4G22110, AT3G01190, PA2, AT4G37520, AT4G31760, AT5G17820, AT4G37530, AT2G18980, AT1G44970, AT3G49960,
SHM6, AT5G64110, EDA36, PRXR1, AT5G47000, AT3G21770, PER4, AT5G14130, AT4G36430, AT5G64100, MTHFR2, AT1G30870, AT5G19890, AT3G28200, RHS18, CAT1, AT5G58390, HOT5, AT2G18140, AT3G03670, AT2G24800, CAT3, SHM4, CAT2, AT5G40150,
MTHFR1, AT1G24110, AT2G38390, AT2G41480, AT5G51890, PER64, AT5G24070

Authors: Liming Lai and Xijin Ge
Collection: KEGG
